MNXR104449: Sphingomyelin Phosphodiesterase

Reaction: Ceramide (homo sapiens) + phosphocholine = Sphingomyelin (homo sapiens) + H2O
Not balanced or not checked.

The same reaction in each source database:
- BiGG HMR_0795 (Sphingomyelin Phosphodiesterase): H+ + Choline phosphate C5H13NO4P + Ceramide (homo sapiens) = H2O H2O + Sphingomyelin (homo sapiens)
- BiGG SMPD3g (Sphingomyelin phosphodiesterase 3, neutral membrane (neutral sphingomyelinase II)): H+ + Choline phosphate C5H13NO4P + Ceramide (homo sapiens) = H2O H2O + Sphingomyelin (homo sapiens)
- BiGG SMPD3l (Sphingomyelin phosphodiesterase 3, neutral membrane (neutral sphingomyelinase II)): Choline phosphate C5H13NO4P + Ceramide (homo sapiens) + H+ = H2O H2O + Sphingomyelin (homo sapiens)
- BiGG SPMD3n (Neutral Sphingomyelinase): H+ + Ceramide (homo sapiens) + Choline phosphate C5H13NO4P = H2O H2O + Sphingomyelin (homo sapiens)
